Automatic matches of the figure's words to Homo sapiens gene names (unchecked): CGAS, IFNB1, IL6, TBK1, IRF3, CALCR, CALR, SLC6A8, ATP8A2, HMGB1, STING1

Caption: Schematic illustration of MPRH nanoplatform formation and MPRH for cGAS-STING pathway activation and anti-tumor immunity. (A) The constructed Mn-ZIF8 nanoparticles, loaded with RRX-001 and surface-modified with PEG-HA, form MRPH nanoparticles that can degrade in acidic environments to exert anti-tumor effects. (B) MRPH releases Mn²⁺ and RRX-001 in the tumor acidic microenvironment, with the latter releasing NO to amplify the cGAS-STING pathway activated by Mn²⁺, forming a NO-mtDNA-Mn²⁺ ternary cascade. This cascade triggers ICD, reduces CD47 expression, and enhances macrophage phagocytic function. Additionally, it promotes DC maturation, increases CD8⁺ T cell infiltration into tumor tissues, and contributes to tumor vascular normalization, thereby achieving the effect of gas-amplified metalloimmunotherapy
Paper: pH-triggered Mn-ZIF8 nanoreactor enhances tumor immunotherapy by amplifying the cGAS-STING pathway through a self-reinforcing gas-metal synergy strategy. Ziyi Wu, et al. J Nanobiotechnology. 2026;24(NA). PMC12866451, S1
Pathway figure: MPRH nanoplatform formation and MPRH for cGAS-STING pathway activation and anti-tumor immunity
